# Striated muscles
Organism: Homo sapiens
Source: UniProt tissue, tissue

Members (3):
1. FLNC, PPP1R12A, SMTNL1